estradiol 3,17-disulfate
Homo sapiens, Comparative Toxicogenomics Database, MeSH C045407

Interactions in context:
- estradiol 3,17-disulfate binds to and results in decreased activity of GSTA1 protein (PMID 12206662)
